Pathway figure: NEC pathophysiology is a complex series of events leading to a final common pathway of inflammation
Paper: The importance of pro-inflammatory signaling in neonatal NEC. Brandy L. Frost, et al. Semin Perinatol. ;32(2):100-106. PMC2362144, Figure 6
Text mining of the figure suggests these Homo sapiens genes: CXCL8, TGFB1, IKBKG, TGFB3, EGF, TNF, RELB, NFKB2, TLR2, TLR3, TLR5, TLR1, TLR6, CHUK, IKBKB, TLR4, TLR10, TLR8, REL, NFKB1, RELA, TLR7, TLR9, TGFB2

Caption: NEC pathophysiology is a complex series of events leading to a final common pathway of inflammation. This figure demonstrates the proposed pathophysiology of NEC as it is understood currently, as well as potential protective effects of PUFA, probiotics and growth factors. Although much has been elucidated over many years of research, there are still multiple facets of NEC that are incompletely understood.
